Dabigatran
Mus musculus, Comparative Toxicogenomics Database, MeSH D000069604

Dabigatran results in decreased expression of protein:
- Aif1, Gfap (PMID 27397090)

Dabigatran results in increased expression of mRNA:
- Mertk, Plp1 (PMID 27397090)

Dabigatran results in decreased activity of protein:
- F2 (PMID 25138021)

Interactions in context:
- Dabigatran inhibits the reaction [Dietary Fats results in increased cleavage of [FGA protein binds to FGB protein binds to FGG protein]] (PMID 25138021)

Effects on cell and tissue processes:
- Dabigatran promotes the reaction [APC gene mutant form results in increased negative regulation of hemostasis], in Gastrointestinal Tract (PMID 24430131)
